Canthaxanthin
Mus musculus, Comparative Toxicogenomics Database, MeSH D016644

Canthaxanthin results in increased expression of mRNA:
- Cyp1a1, Cyp1a2 (PMID 9271336)

Effects on cell and tissue processes:
- Canthaxanthin results in decreased membrane lipid catabolic process, in Embryo, Mammalian, Fibroblasts, Cell Line (PMID 1934296)
